microRNA: hsa-miR-1270
Species: Homo sapiens
Database: DIANA-TarBase

Experimentally supported targets (114):
- UFL1 (UFM1 specific ligase 1)
- NPRL3 (NPR3 like, GATOR1 complex subunit)
- ZNF507 (zinc finger protein 507)
- ASH1L (ASH1 like histone lysine methyltransferase)
- BMI1 (BMI1 proto-oncogene, polycomb ring finger)
- SETD2 (SET domain containing 2, histone lysine methyltransferase)
- DYNC1H1 (dynein cytoplasmic 1 heavy chain 1)
- TBC1D20 (TBC1 domain family member 20)
- MAP7 (microtubule associated protein 7)
- PCNP (PEST proteolytic signal containing nuclear protein)
- APLP2 (amyloid beta precursor like protein 2)
- LNPEP (leucyl and cystinyl aminopeptidase)
- BTRC (beta-transducin repeat containing E3 ubiquitin protein ligase)
- RABGAP1L (RAB GTPase activating protein 1 like)
- CALM1 (calmodulin 1)
- ANKRD12 (ankyrin repeat domain 12)
- KIF19 (kinesin family member 19)
- REG1A (regenerating family member 1 alpha)
- SENP5 (SUMO specific peptidase 5)
- OSBPL11 (oxysterol binding protein like 11)
- MMADHC (metabolism of cobalamin associated D)
- DCUN1D3 (defective in cullin neddylation 1 domain containing 3)
- GMFB (glia maturation factor beta)
- AEBP2 (AE binding protein 2)
- MBOAT7 (membrane bound acylglycerophosphatidylinositol O-acyltransferase MBOAT7)
- MIEF1 (mitochondrial elongation factor 1)
- PICALM (phosphatidylinositol binding clathrin assembly protein)
- CETP (cholesteryl ester transfer protein)
- NBEA (neurobeachin)
- UNC13D (unc-13 homolog D)
- RAB30 (RAB30, member RAS oncogene family)
- RNF19A (ring finger protein 19A, RBR E3 ubiquitin protein ligase)
- RTN4 (reticulon 4)
- DMXL2 (Dmx like 2)
- PDE12 (phosphodiesterase 12)
- JKAMP (JNK1/MAPK8 associated membrane protein)
- SLC16A7 (solute carrier family 16 member 7)
- STARD13 (StAR related lipid transfer domain containing 13)
- ZNF318 (zinc finger protein 318)
- KAT7 (lysine acetyltransferase 7)
- PTPN11 (protein tyrosine phosphatase non-receptor type 11)
- METAP2 (methionyl aminopeptidase 2)
- HIPK3 (homeodomain interacting protein kinase 3)
- DICER1 (dicer 1, ribonuclease III)
- ZNF280C (zinc finger protein 280C)
- ELL (elongation factor for RNA polymerase II)
- BCL7A (BAF chromatin remodeling complex subunit BCL7A)
- MAX (MYC associated transcriptional regulator X)
- PPP3R1 (protein phosphatase 3 regulatory subunit B, alpha)
- KDM4C (lysine demethylase 4C)
- APOBEC3G (apolipoprotein B mRNA editing enzyme catalytic subunit 3G)
- ZBTB6 (zinc finger and BTB domain containing 6)
- UBN1 (ubinuclein 1)
- RIF1 (replication timing regulatory factor 1)
- JMY (junction mediating and regulatory protein, p53 cofactor)
- TPI1 (triosephosphate isomerase 1)
- ILF2 (interleukin enhancer binding factor 2)
- CPD (carboxypeptidase D)
- RAB11A (RAB11A, member RAS oncogene family)
- PIM1 (Pim-1 proto-oncogene, serine/threonine kinase)
- ARHGAP5 (Rho GTPase activating protein 5)
- AKT3 (AKT serine/threonine kinase 3)
- ESCO2 (establishment of sister chromatid cohesion N-acetyltransferase 2)
- CSNK1A1 (casein kinase 1 alpha 1)
- AP3M1 (adaptor related protein complex 3 subunit mu 1)
- RNF213 (ring finger protein 213)
- EPC1 (enhancer of polycomb 1)
- HUWE1 (HECT, UBA and WWE domain containing E3 ubiquitin protein ligase 1)
- CNOT6 (CCR4-NOT transcription complex subunit 6)
- PDLIM4 (PDZ and LIM domain 4)
- RACGAP1 (Rac GTPase activating protein 1)
- NUFIP2 (nuclear FMR1 interacting protein 2)
- FRS2 (fibroblast growth factor receptor substrate 2)
- MCMBP (minichromosome maintenance complex binding protein)
- ANXA4 (annexin A4)
- CARNMT1 (carnosine N-methyltransferase 1)
- KMT2E (lysine methyltransferase 2E (inactive))
- ACO2 (aconitase 2)
- SEC24D (SEC24 homolog D, COPII component)
- SEL1L3 (SEL1L family member 3)
- HELLS (helicase, lymphoid specific)
- CTTNBP2NL (CTTNBP2 N-terminal like)
- MYH14 (myosin heavy chain 14)
- UTRN (utrophin)
- USP13 (ubiquitin specific peptidase 13)
- JMJD1C (jumonji domain containing 1C)
- RASGRP3 (RAS guanyl releasing protein 3)
- SH3PXD2A (SH3 and PX domains 2A)
- INO80D (INO80 complex subunit D)
- SRRM2 (serine/arginine repetitive matrix 2)
- CUX1 (cut like homeobox 1)
- SLC30A7 (solute carrier family 30 member 7)
- EFTUD2 (elongation factor Tu GTP binding domain containing 2)
- ZBTB25 (zinc finger and BTB domain containing 25)
- GRPR (gastrin releasing peptide receptor)
- HEXA (hexosaminidase subunit alpha)
- TPCN1 (two pore segment channel 1)
- GAS2 (growth arrest specific 2)
- AAR2 (AAR2 splicing factor)
- PIK3C2A (phosphatidylinositol-4-phosphate 3-kinase catalytic subunit type 2 alpha)
- NOVA1 (NOVA alternative splicing regulator 1)
- DDHD1 (DDHD domain containing 1)
- PARP9 (poly(ADP-ribose) polymerase family member 9)
- PRR14L (proline rich 14 like)
- FUBP3 (far upstream element binding protein 3)
- CFLAR (CASP8 and FADD like apoptosis regulator)
- DENND6B (DENN domain containing 6B)
- FBXW7 (F-box and WD repeat domain containing 7)
- DCP2 (decapping mRNA 2)
- STAU1 (staufen double-stranded RNA binding protein 1)
- TUBB2A (tubulin beta 2A class IIa)
- DDOST (dolichyl-diphosphooligosaccharide--protein glycosyltransferase non-catalytic subunit)
- HECTD2 (HECT domain E3 ubiquitin protein ligase 2)
- TSG101 (tumor susceptibility 101)
